A lipid-related gene of Danio rerio (LIPID MAPS Proteome Database).

Similarity: Belongs to the OSBP family.
GO process: lipid transport (IEA)
Domains: Oxysterol-binding protein; Oxysterol-binding protein, conserved site; Pleckstrin homology domain; Pleckstrin homology-like domain

The entry described above is osbpl7, oxysterol binding protein-like 7 (Danio rerio).